# SPATA3
Organism: Homo sapiens
Identifier: Q8NHX4
Protein name: Spermatogenesis-associated protein 3

Regulation collected from pathway and interaction resources:
FOXP3 (Forkhead box protein P3) regulates transcription of SPATA3 [HTRIdb; PMID 20554955]

Intercellular roles and location: intracellular